2-Isopropylmaleate (cpd01710) in ModelSEED biochemistry

formula C7H8O4, charge -2, mass 156.0; SMILES CC(C)/C(=C/C(=O)[O-])C(=O)[O-]; InChIKey NJMGRJLQRLFQQX-HYXAFXHYSA-L

Synonyms: (2L)-2-isopropylbut-2-enedioate; (2Z)-2-(propan-2-yl)but-2-enedioate; 2-isopropylmaleate dianion; 2-isopropylmaleic acid; beta-Isopropylmaleate; beta-isopropylmaleate

KEGG C02631; MetaCyc CPD-9451; ChEBI 58085; BiGG 2ippm

Formed in:
- 2-Isopropylmalate <=> H2O + 2-Isopropylmaleate (rxn02789, EC 4.2.1.33)
- 3-Isopropylmalate <=> H2O + 2-Isopropylmaleate (rxn02811, EC 4.2.1.33)